Regulon: Atu2740 regulon
Organism: Sinorhizobium meliloti 1021
Source: RegPrecise 3
Regulator type: Transcription factor
Size: 9 genes in 3 operons
Method: comparative genomics reconstruction; positions are relative to the first gene's start codon
Biological process: Sugar utilization
Regulator family: GntR/Others
Regulator locus tag: SMa0246
Regulog: Atu2740 - Rhizobiales

Regulated operons:
Operon Atu2738-Atu2737-Atu2736
  Site: GTTATCAGACAAC at -83 (score 4.9)
  Atu2738 (SMa0241): Nucleoside-diphosphate-sugar epimerases
  Atu2737 (SMa0237): 3-hydroxyisobutyrate dehydrogenase and related beta-hydroxyacid dehydrogenases
  Atu2736 (SMa0235): Dihydroxyacid dehydratase/phosphogluconate dehydratase
Operon Atu2739-Atu2740
  Site: GTTGTCTGATAAC at -124 (score 4.9)
  Atu2739 (SMa0244): putative D-2-hydroxyglutarate dehydrogenase
  Atu2740 (SMa0246): Transcriptional regulator, GntR family
Operon Atu2741-Atu2742-Atu2743-Atu2744
  Site: GTTGTCAGACATC at -48 (score 5.6)
  Atu2741 (SMa0247): Fumarylacetoacetate (FAA) hydrolase family protein
  Atu2742 (SMa0249): TRAP-type C4-dicarboxylate transport system, small permease component
  Atu2743 (SMa0250): TRAP-type C4-dicarboxylate transport system, large permease component
  Atu2744 (SMa0252): TRAP-type C4-dicarboxylate transport system, periplasmic component
